Organism: Homo sapiens
Source: DIANA-TarBase

Experimentally supported targets (78):
TMEM14C, BBS10, WDR41, SLC25A37, NDRG1, PRNP, PHLDA1, MACF1, ZNF334, TMEM132D, KDM1A, RAD21, ID1, TAX1BP1, MCTS1, ERH, CAPRIN1, KLF2, IL1R1, COL5A1, PIKFYVE, CBX6, ULK1, TLR4, SRRM2,
SOD2, PTBP3, LNPEP, HSPA5, TNPO1, ZFY, PSME4, C10orf88, RHOBTB3, HAS2, P4HA1, ARHGEF28, H2BC8, GAPVD1, CPT2, PLEKHB2, CPEB2, CKAP4, SH3RF1, SLC35F5, CBX5, CAMSAP2, ATXN10, DDX24, TAOK1,
BMI1, HSPA2, AKAP6, SLC4A7, RCOR1, NAP1L1, ZMYND11, NCOA3, NAP1L2, ZNF699, RAPGEF2, STC1, ASAP2, CCNT2, PAM, NFKBIA, PRKDC, ENTREP3, GOLGA4, HSPA8, CD47, JAK1, BMP2K, INHBA, PPP1CB,
ALG10, TLL1, CEP170

microRNA: hsa-miR-338-5p
